MNXR106259: Mitochondrial Carrier (MC)

Reaction: cis-aconitate [side 1] + succinate [side 2] = cis-aconitate [side 2] + succinate [side 1]
Mass and charge balanced. Transport between compartments.
Compounds:
- cis-aconitate (MNXM1092518; chebi:16383), C6H3O6, charge -3, SMILES O=C([O-])/C=C(/CC(=O)[O-])C(=O)[O-]
- succinate (MNXM25; chebi:30031), C4H4O4, charge -2, SMILES O=C([O-])CCC(=O)[O-]
EC numbers: 2.A.29.7.2

The same reaction in each source database:
- BiGG r2378 (Mitochondrial Carrier (MC)): Succinate [mitochondrion] + Cis-aconitate(3-); (1Z)-prop-1-ene-1,2,3-tricarboxylat [cytosol] = Succinate [cytosol] + Cis-aconitate(3-); (1Z)-prop-1-ene-1,2,3-tricarboxylat [mitochondrion]
- VMH r2378: Succinate [cytosol] + cis-aconitate(3-) [mitochondrion] => Succinate [mitochondrion] + cis-aconitate(3-) [cytosol]
